Ortholog: antitoxin VapB22
KEGG ortholog K28280
Symbol: vapB22

Functional classification
KEGG Orthology (KO) > Brite Hierarchies > Protein families: signaling and cellular processes > Prokaryotic defense system
Prokaryotic defense system > Toxin-antitoxin system (TA system) > Type II TA system > VapC-VapB

Genes in model organisms
Mycobacterium tuberculosis H37Rv: vapB22
Synechocystis sp. PCC 6803: ssl1004

References
Ramage HR et al. Comprehensive functional analysis of Mycobacterium tuberculosis toxin-antitoxin systems: implications for pathogenesis, stress responses, and evolution. PLoS Genet 5:e1000767 (2009) doi:10.1371/journal.pgen.1000767
